Nicotinate and nicotinamide metabolism in Chlamydomonas reinhardtii
Subsystem of iRC1080, a genome-scale metabolic model of Chlamydomonas reinhardtii. It holds 17 reactions and 12 genes.

- NAD+ + Phosphate => H2O + NADP+ in the cytosol. NADP phosphatase (EC 3.1.3.2, 3.1.3.-, 3.1.3.1), no gene assigned.
- NAD+ + NADPH <=> NADH + NADP+ in the mitochondria. NADPH:NAD+ oxidoreductase (EC 1.6.1.3, 1.6.1.2, 1.6.1.1), encoded by CRv4_Au5_s1_g2057_t1.
- H2O + NAD+ => AMP + 3 H+ + NMN C11H14N2O8P in the cytosol. NAD+ phosphohydrolase (EC 3.6.1.22, 3.6.1.9), encoded by CRv4_Au5_s3_g10835_t1.
- NMN C11H14N2O8P + Diphosphate <=> Nicotinamide + 5-Phospho-alpha-D-ribose 1-diphosphate in the cytosol. Nicotinamide phosphoribosyltransferase (EC 2.4.2.12), encoded by CRv4_Au5_s3_g10923_t1.
- H2O + Nicotinamide => Nicotinate + Ammonium in the cytosol. Nicotinamidase (EC 3.5.1.19), encoded by CRv4_Au5_s10_g610_t1 or CRv4_Au5_s2_g8432_t1.
- H2O + NMN C11H14N2O8P => Phosphate + N Ribosylnicotinamide C11H15N2O5 in the cytosol. Nicotinamide ribonucleotide phosphohydrolase (EC 3.1.3.5, 3.1.3.-), encoded by CRv4_Au5_s3_g10755_t1 or CRv4_Au5_s3_g10757_t1 or CRv4_Au5_s3_g10758_t1.
- ATP + 2 H+ + NMN C11H14N2O8P <=> NAD+ + Diphosphate in the cytosol. ATP:nicotinamide-nucleotide adenylyltransferase (EC 2.7.7.18, 2.7.7.1), encoded by CRv4_Au5_s14_g5596_t1.
- ATP + NAD+ => ADP + H+ + NADP+ in the cytosol. NAD kinase (EC 2.7.1.23), encoded by CRv4_Au5_s12_g4274_t1 or CRv4_Au5_s7_g13893_t1.
- ATP + H+ + Nicotinate D-ribonucleotide <=> Deamino-NAD+ + Diphosphate in the nucleus. ATP:nicotinamide-nucleotide adenylyltransferase, nucleus (EC 2.7.7.18, 2.7.7.1), encoded by CRv4_Au5_s14_g5596_t1.
- ATP + 2 H+ + NMN C11H14N2O8P <=> NAD+ + Diphosphate in the nucleus. ATP:nicotinamide-nucleotide adenylyltransferase, nucleus (EC 2.7.7.18, 2.7.7.1), encoded by CRv4_Au5_s14_g5596_t1.
- ATP + Deamino-NAD+ + L-Glutamine + H2O => AMP + L-Glutamate + 2 H+ + NAD+ + Diphosphate in the chloroplast. Deamido-NAD+:L-glutamine amido-ligase (AMP-forming), chloroplast (EC 6.3.5.1), encoded by CRv4_Au5_s10_g351_t1.
- ATP + Deamino-NAD+ + Ammonium => AMP + H+ + NAD+ + Diphosphate in the cytosol. NAD synthase (nh3) (EC 6.3.5.1, 6.3.1.5), encoded by CRv4_Au5_s10_g351_t1.
- H2O + Nicotinate D-ribonucleotide <=> Nicotinate D-ribonucleoside + Phosphate in the cytosol. 5'-nucleotidase (EC 3.1.3.5, 3.1.3.-), encoded by CRv4_Au5_s3_g10755_t1 or CRv4_Au5_s3_g10757_t1 or CRv4_Au5_s3_g10758_t1.
- ATP + Nicotinate D-ribonucleoside => ADP + H+ + Nicotinate D-ribonucleotide in the cytosol. Nicotinate D-ribonucleotide synthase (ATP) (EC 2.7.1.173), no gene assigned.
- ATP + H+ + Nicotinate D-ribonucleotide <=> Deamino-NAD+ + Diphosphate in the cytosol. Nicotinate-nucleotide adenylyltransferase (EC 2.7.7.18, 2.7.7.1), encoded by CRv4_Au5_s14_g5596_t1.
- ATP + Deamino-NAD+ + L-Glutamine + H2O => AMP + L-Glutamate + H+ + NAD+ + Diphosphate in the cytosol. Nicotinate-mononucleotide adenylyltransferase (EC 6.3.5.1), encoded by CRv4_Au5_s10_g351_t1.
- Deamino-NAD+ + H2O => AMP + 2 H+ + Nicotinate D-ribonucleotide in the cytosol. Deamino-NAD+ nucleotidohydrolase (EC 3.6.1.22, 3.6.1.9), encoded by CRv4_Au5_s3_g10835_t1.

Genes: CRv4_Au5_s10_g610_t1, CRv4_Au5_s2_g8432_t1, CRv4_Au5_s10_g351_t1, CRv4_Au5_s3_g10923_t1, CRv4_Au5_s3_g10755_t1, CRv4_Au5_s3_g10757_t1, CRv4_Au5_s3_g10758_t1, CRv4_Au5_s1_g2057_t1, CRv4_Au5_s3_g10835_t1, CRv4_Au5_s12_g4274_t1, CRv4_Au5_s7_g13893_t1, CRv4_Au5_s14_g5596_t1